avilamycin A (cpd23755) in ModelSEED biochemistry

formula C61H87Cl2O32, charge -1, mass 1402.0; SMILES COC[C@H]1O[C@@H](O[C@@H]2OC[C@@H]3O[C@]4(O[C@H]3[C@H]2OC(=O)C(C)C)O[C@H](C)[C@@](O)(C(C)=O)[C@@H]2OCO[C@H]24)[C@@H](OC)[C@@H](O)[C@@H]1O[C@@H]1O[C@H](C)[C@H](OC)[C@H](O[C@H]2C[C@@]3(C)OC4(C[C@@H](O)[C@H](O[C@H]5C[C@@H](O)[C@H](OC(=O)c6c(C)c(Cl)c([O-])c(Cl)c6OC)[C@@H](C)O5)[C@@H](C)O4)O[C@@H]3[C@@H](C)O2)[C@H]1O; InChIKey XIRGHRXBGGPPKY-FCNCREMHSA-M

Synonyms: (2R,3S,4R,6S)-6-{[(3aR,4R,4'R,5'S,6S,6'R,7aR)-6-{[(2S,3R,4R,5S,6R)-2-{[(2R,3S,4S,5S,6S)-6-({(2R,3aS,3a'R,6S,6'R,7R,7'S,7aR,7a'R)-7'-acetyl-7'-hydroxy-6'-methyl-7-[(2-methylpropanoyl)oxy]octahydro-2'H,4H-2,4'-spirobi[[1,3]dioxolo[4,5-c]pyran]-6-yl}oxy)-4-hydroxy-5-methoxy-2-(methoxymethyl)oxan-3-yl]oxy}-3-hydroxy-5-methoxy-6-methyloxan-4-yl]oxy}-4'-hydroxy-4,6',7a-trimethyltetrahydro-4H-spiro[1,3-dioxolo[4,5-c]pyran-2,2'-oxan]-5'-yl]oxy}-4-hydroxy-2-methyloxan-3-yl 3,5-dichloro-4-hydroxy-2-methoxy-6-methylbenzoate; A-23575

MetaCyc CPD-13154

Formed in:
- H2O [inside] + ATP [inside] + avilamycin A [outside] => ADP [inside] + Phosphate [inside] + H+ [inside] + avilamycin A [inside] (rxn18506, EC 3.6.3.18)
- H2O [inside] + ATP [inside] + avilamycin A [inside] => ADP [inside] + Phosphate [inside] + H+ [inside] + avilamycin A [outside] (rxn18744, EC 3.6.3.44)